MNXR194859: isocitrate dehydrogenase (NADP(+))

Reaction: IDH1 + Fab ID5 = Enzyme-ligand complex
Not balanced or not checked.
Compounds:
- IDH1 (MNXM1100238; sabiorkM:31254)
- Fab ID5 (MNXM1137237; sabiorkM:31537)
- Enzyme-ligand complex (MNXM162296; sabiorkM:29030)
EC numbers: 1.1.1.42 (isocitrate dehydrogenase (NADP(+)))

The same reaction in each source database:
- SABIO-RK 15414: IDH1 + Fab ID5 = Enzyme-ligand complex
